An illustration of the proposed role of cholinergic and calcium signaling pathways in ISIAF and WK treatment in neuronal and non-neuronal (cardiac) systems
Brain-to-heart cholinergic synapse-calcium signaling mediates ischemic stroke-induced atrial fibrillation. Yingran Liang, et al. Theranostics. 2024;14(17). PMC11519791, F10

An illustration of the proposed role of cholinergic and calcium signaling pathways in ISIAF and WK treatment in neuronal and non-neuronal (cardiac) systems. The genes upregulated by ISIAF (CHAT, SLC5A7, AChE, CACNB1, ATP2A3, and CHRM3) were shown by the red arrow. Genes downregulated by WK (CHAT, SLC5A7, AChE, CACNB1, ATP2A3, and CHRM3) were marked in blue stripes

Text mining of the figure suggests these Homo sapiens genes: ACHE, CHRM3, CHAT
